TAS1R1: pathway-derived functional interactions
Reactome functional interaction network. Organism: Homo sapiens.

TAS1R1 is functionally linked, without direction, to [same complex, shared input] GNAI1, GNAI2, GNAI3, GNAT3, GNB1, GNG2.
TAS1R1 is functionally linked, without direction, to [same complex] GNB3, GNG13, TAS1R3.
TAS1R1 is inhibited by (-) [inhibition] GPSM1, GPSM3.